Organism: Bacillus subtilis 168
Source: SubtiWiki functional category

Genes and their functions:
- rpoA (BSU_01430): transcription
   product: RNA polymerase alpha subunit
   EC: 2.7.7.6
   reaction: ribonucleoside 5'-triphosphate + RNA(n) => diphosphate + RNA(n+1)(according to UniProt)
   essential: yes
- rpoB (BSU_01070): transcription
   product: RNA polymerase beta subunit
   EC: 2.7.7.6
   reaction: Nucleoside triphosphate + RNA(n) => diphosphate + RNA(n + 1) (according to UniProt)
   modification: phosphorylated on (Arg-312 OR Arg-313), Arg-539, (Arg-693 OR Arg-694), Arg-827, and Arg-1106 [PMID 22517742]
   localization: cytoplasm
   essential: yes
- rpoC (BSU_01080): transcription
   product: RNA polymerase beta' subunit
   EC: 2.7.7.6
   reaction: Nucleoside triphosphate + RNA(n) => diphosphate + RNA(n + 1) (according to UniProt)
   modification: phosphorylated on Arg-335 and Arg-803 [PMID 22517742]
   localization: colocalizes with the nucleoid [PMID 25092033]
   essential: yes
- rpoE (BSU_37160): transcription
   product: RNA polymerase delta subunit
   EC: 2.7.7.6
   reaction: binds to DNA immediately upstream of the promoter element at A-rich sequences on the abrB and rrnB1 promoters and facilitates open complex formation [PMID 26546673]; represses expression of spo0B [PMID 27679485]
   localization: closely associated with RNA polymerase involved in transcribing both mRNA and rRNA operons [PMID 20724389]
- rpoY (BSU_14540): control of RNA polymerase activity
   product: epsilon subunit of RNA polymerase
   localization: colocalizes with the nucleoid [PMID 25092033]
- yloH (BSU_15690): unknown
   product: omega subunit of RNA polymerase
   EC: 2.7.7.6
   reaction: ribonucleoside 5'-triphosphate + RNA(n) => diphosphate + RNA(n+1) (according to UniProt)
   localization: closely associated with RNA polymerase involved in transcribing both mRNA and rRNA operons [PMID 20724389]
- rsoA (BSU_33222): RNA polymerase sigma factor
   product: co-sigma factor (with sigO)
- sigA (BSU_25200): transcription
   product: RNA polymerase major sigma factor SigA
   modification: phosphorylated on Arg-365 [PMID 31221751]
   localization: cytoplasm [PMID 25313396]
   essential: yes
- sigB (BSU_04730): general stress response, biocontrol of fungal growth
   product: RNA polymerase sigma factor sigB
   effectors: sigB is activated during bacterial-fungal interaction (via rsbP) [PMID 30824454]
- sigD (BSU_16470): regulation of flagella, motility, chemotaxis and autolysis
   product: RNA polymerase sigma factor SigD
   effectors: interaction with flgM inhibits SigD activity [PMID 10207036]
- sigE (BSU_15320): transcription of sporulation genes (early mother cell)
   product: RNA polymerase sporulation mother cell-specific (early) sigma factor SigE
   reaction: RNA polymerase sigma factor, active in the mother cell
- sigF (BSU_23450): transcription of sporulation genes (early forespore)
   product: RNA polymerase forespore-specific (early) sigma factor SigF
- sigG (BSU_15330): transcription of sporulation genes (late forespore)
   product: RNA polymerase sporulation forespore-specific (late) sigma factor SigG
   effectors: csfB inhibits SigG activity [PMID 19497328]; the activity of sigG-containing RNA polymerase is modulated by ylyA [PMID 23678950]
- sigH (BSU_00980): transcription of early stationary phase genes (sporulation, competence)
   product: RNA polymerase sigma factor SigH
- sigI (BSU_13450): control of a class of heat shock genes
   product: RNA polymerase sigma factor SigI
   localization: information on binding sites can be found in the PRODORIC2 database
- sigK (BSU_25760): late mother cell-specific gene expression
   product: RNA polymerase sporulation-specific sigma factor(sigma-K) (5' part of the gene)
- sigKC (BSU_26390): late mother cell-specific gene expression
   product: RNA polymerase sporulation-specific sigma factor (SigK) (3' part of the interrupted sigK gene)
- sigL (BSU_34200): utilization of arginin, acetoin and fructose, required for cold adaptation
   product: RNA polymerase sigma-54 factor (sigma-L)
   reaction: Binding to promoters of the -12, -24 type
- sigM (BSU_09520): adaptation to inhibitors of peptidoglycan synthesis
   product: RNA polymerase ECF-type sigma factor sigM
   effectors: expression of csbB in the absence of yfhO causes constitutive activation of sigM [PMID 23632331]; shortage of available bactoprenol causes sigM activation [PMID 23632331]; antibiotics that block UndP recycling result in activation of SigM [PMID 38683856]; SigM is released from the YhdL-YhdK complex upon undecaprenyl-phosphate limitation [PMID 38683856]
- sigO (BSU_33230): RNA polymerase sigma factor
   product: co-sigma factor with rsoA
- sigV (BSU_27120): resistance to lytic enzymes
   product: RNA polymerase ECF-type sigma factor SigV
   effectors: activity is controlled by the interaction with rsiV, proteolytic degradation of rsiV releases active sigV [PMID 23687273]
- sigW (BSU_01730): adaptation to membrane-active compounds
   product: RNA polymerase ECF-type sigma factor SigW
   effectors: rsiW acts as antagonist of SigW (anti-SigW)
- sigX (BSU_23100): resistance to cationic antimcrobial peptides
   product: RNA polymerase ECF-type sigma factor SigX
   localization: cell membrane (according to UniProt)
- sigY (BSU_38700): maintenance of the SP prophage
   product: RNA polymerase ECF-type sigma factor SigY
- sigZ (BSU_26840): Transcription
   product: RNA polymerase ECF-type sigma factor SigZ
- xpf (BSU_12560): transcription of PBSX prophage genes
   product: PBSX prophage RNA polymerase sigma factor
- ylaC (BSU_14730): Transcription
   product: RNA polymerase ECF-type sigma factor YlaC
   effectors: ylaD acts as anti-sigma [PMID 16728958]
- cspD (BSU_21930): RNA chaperone
   product: cold shock protein
- greA (BSU_27320): transcription elongation
   product: transcription elongation factor
   reaction: resolves stalled RNA polymerase at promoter or promoter-proximal regions; required for repair of DNA lesions during growth [PMID 32041798]; promotes error-prone DNA repair during stress to promote genetic diversity [PMID 32041798]
   localization: uniformly distributed throughout the nucleoid [PMID 16707701, 21515770]
- helD (BSU_33450): transcription
   product: ATP-dependent transcription recycling factor
   EC: 3.6.4.12
   reaction: removes nucleic acids from the active site of RNA polymerase, and induces a large conformational change in the primary channel of RNA polymerase leading to removal and recycling of the stalled polymerase [PMID 33339820]
   localization: cytoplasm (according to UniProt)
- mfd (BSU_00550): promotes strand-specific DNA repair by displacing
   product: transcription-repair coupling factor
   EC: 3.6.4.-
   reaction: promotes strand-specific DNA repair by displacing RNA polymerase stalled at a nucleotide lesion and directing the (A)BC excinuclease to RNA damage site; is required for roadblock transcription repression by transcription factors with binding sites downstream of the promoter (as for ccpA [PMID 9535092] and codY [PMID 21699902]); required for the processing of genetic damage during sporulation [PMID 24118570]; required for repair of DNA lesions during growth [PMID 32041798]; promotes error-prone DNA repair during stress to promote genetic diversity [PMID 32041798]; couples transcription to nucleotide excision repair (NER) to eliminate DNA distorting lesions during sporulation [PMID 33510358]
   localization: cytoplasm (according to UniProt)
- nusA (BSU_16600): transcription
   product: transcription termination factor
   reaction: stimulates transcription termination at weak intrinsic terminators [PMID 27571753]
   localization: cytoplasm (according to UniProt)
   essential: yes
- nusB (BSU_24320): stable RNA transcription
   product: antitermination factor
- nusG (BSU_01010): transcription
   product: sequence-specific RNA polymerase termination factor
   reaction: binds to the non-template DNA within the paused transcription bubble [PMID 26742846]; shifts RNA polymerase to the posttranslocation register and induces pausing at 1,600 sites containing a consensus TTNTTT motif in the nontemplate DNA strand within the paused transcription bubble [PMID 32817529]; facilitate transcription termination at 88% of the 1400 identified intrinsic terminators [PMID 33835023]; stimulates a sequence-specific pause that assists in the completion of suboptimal terminator hairpins with weak terminal A-U and G-U base pairs at the bottom of the stem [PMID 33835023]
   localization: cytoplasm (according to UniProt)
- rho (BSU_37080): transcriptional termination
   product: transcriptional termination protein
   reaction: binds to RNA sites (rut sites) to facilitate transcription termination (see Table S4 of Delaleau et al. for a list of all 600 rut sites) [PMID 40808302]; prevents the formation of antiterminator-like RNA structures that could otherwise compete with the terminator hairpin [PMID 36154805]
- yonO (BSU_21040): transcription of late SP beta genes
   product: SP beta RNA polymerase
   reaction: ribonucleoside 5'-triphosphate + RNA(n) => diphosphate + RNA(n+1) (according to UniProt)

The category is: Transcription

Parent categories: Information processing > RNA synthesis and degradation

Sub-categories: RNA polymerase; Sigma factors; Transcription elongation/ termination
